MNXR200776: L-threonine--[L-threonyl-carrier protein] ligase

Reaction: holo-[peptidyl-carrier protein] (MNXM1090317) + L-threonine (MNXM142) + ATP (MNXM3) = L-threonyl-[peptidyl-carrier protein] (MNXM1091185) + diphosphate (MNXM11) + AMP (MNXM728294)
Not balanced or not checked.
EC numbers: 6.2.1.70 (L-threonine--[L-threonyl-carrier protein] ligase)

The same reaction in each source database:
- Rhea 61688: holo-[peptidyl-carrier protein] + L-threonine + ATP = L-threonyl-[peptidyl-carrier protein] + AMP + diphosphate
